A compound

[Properties]
* Formula: C20H12O
* Exact mass: 268.0888
* Mol weight: 268.31

[Reactions]
* Benzo[a]pyrene + NADPH + Oxygen + H+ <=> this compound + NADP+ + H2O (R07081, EC 1.14.14.1, 1.14.14.-)
* this compound + Glutathione <=> 4,5-Dihydro-4-hydroxy-5-S-glutathionyl-benzo[a]pyrene (R07083, EC 2.5.1.18)

[Pathways]
* Metabolism of xenobiotics by cytochrome P450 (map00980)
* Chemical carcinogenesis - DNA adducts (map05204)

Name of this compound: Benzo[a]pyrene-4,5-oxide
KEGG compound C14851
Also called: Benzo[a]pyrene-4,5-epoxide

[Cross-references]
* CAS: 37574-47-3
* PubChem: 17395849
* NIKKAJI: J9.301G
